Pathway: glycogen biosynthesis
Organism: Paraburkholderia phytofirmans (strain DSM 17436 / LMG 22146 / PsJN) (Burkholderia phytofirmans)

Class: Glycan biosynthesis

Member: Glucose-1-phosphate adenylyltransferase, gene glgC (Bphyt_1543), UniProt B2T2Z5, EC 2.7.7.27
  alpha-D-glucose 1-phosphate + ATP + H(+) = ADP-alpha-D-glucose + diphosphate [RHEA:12120]
  Evidence for the pathway: by sequence model
